PLA2G2F (Homo sapiens): relations recorded in HumanCyc
Pathway Commons derived these pairs by rule from the database's reactions. Any PMIDs belong to those reactions, and may not test the pair.

PLA2G2F catalyses a step that follows the step catalysed by CEPT1 [PMID 10191259]; CHPT1; LPCAT1 [PMID 9212163, 9461603, 12359733, 15367102, 15485873, 16243729 and 10 more]; LPCAT2; LPCAT3; LPCAT4 [PMID 9212163, 9461603, 12359733, 15367102, 15485873, 16243729 and 10 more].
PLA2G2F catalyses a step that precedes the step catalysed by CLC; LGALS13; LPCAT1 [PMID 9212163, 9461603, 12359733, 15367102, 15485873, 16243729 and 10 more]; LPCAT2; LPCAT3; LPCAT4 [PMID 9212163, 9461603, 12359733, 15367102, 15485873, 16243729 and 10 more]; LYPLA1; LYPLA2; PLA2G15; PNPLA6.